Candidate Homo sapiens genes, from OCR of the figure and alias matching: WNT3A, HES1, HES5

Caption: The interaction between the Wnt and the Notch signaling pathways. (a) Wnt3a could upregulate the expression of the downstream target gene Hes1 of the Notch signaling pathway and inhibit the expression of Hes5 and then induce the proliferation of NSCs (the red arrows). The overexpression of Hes5 inhibited the Wnt signaling pathway, downregulated Mash1, and induced neuronal differentiation (the purple arrows). (b) The oscillatory expression of Ngn-2 could activate the Notch signaling pathway so that Hes1 was upregulated to promote the self-renewal of NSCs (the green arrows). The continuous expression of Ngn-2 inhibited the expression of Hes1 and promoted the differentiation of NSCs into neurons (the black arrows).
Paper: The Effects of Different Factors on the Behavior of Neural Stem Cells. Lixiang Huang, et al. Stem Cells Int. 2017;2017:9497325. PMC5735681, Figure 3
Pathway figure: Interaction between the Wnt and the Notch signaling pathways
